Csf1: innate immunity interactions
Curated in InnateDB. Organism: Mus musculus.

Atf3 physically associates with Csf1 promoter (physical association; Csf1 DNA). chromatin immunoprecipitation assay, bone marrow macrophage, femur, PMID 24994901
Fos physically associates with Csf1 promoter (physical association; Fos DNA, Csf1 DNA). chromatin immunoprecipitation assay, bone marrow macrophage, femur, PMID 24994901
Jun physically associates with Csf1 promoter (physical association; Csf1 DNA). chromatin immunoprecipitation assay, bone marrow macrophage, femur, PMID 24994901